Tricarboxylic acid cycle in Rickettsia rhipicephali

Class: Carbohydrate metabolism

Sub-pathway: isocitrate from oxaloacetate
Step 1 of 2: Citrate synthase, gene gltA, UniProt Q59768, EC 2.3.3.16
  oxaloacetate + acetyl-CoA + H2O = citrate + CoA + H(+) [RHEA:16845]
